Viral hijacking of the host ubiquitin system to evade interferon responses
Viral hijacking of the host ubiquitin system to evade interferon responses. Kasinath Viswanathan, et al. Curr Opin Microbiol. ;13(4):517-523. PMC2939720, F1

Host anti-viral signals are initiated when cells sense the presence of pathogens via pattern-recognition receptors (PRRs) such as extracellular toll like receptors (TLRs), or intracellular RIG-I like helicases (RLHs) or DNA binding proteins. PRRs recognize molecular signatures of pathogens, the single or double stranded RNA or DNA. TLR3 activates Toll–interleukin (IL)-1-resistance (TIR) domain-containing adaptor inducing IFN-b (TRIF), whereas TLR7 and 9 activate myeloid differentiation factor 88 (MyD88). Melanoma differentiation– associated gene (mda-5) and retinoic acid-inducible gene-1 (RIG-I) activate tumor necrosis factor (TNF) receptor associated factor 3 (TRAF3) via Cardif/VISA/MAVS/IPS-1. Activated TRAF3 interacts with TRAF family member associated NFκB activator (TANK), TANK binding kinase 1 (TBK-1) and the related IκB Kinase ε (IKKε) to phosphorylate and translocate IRFs in the nucleus. In a parallel pathway, NFκb activation is initiated by polyubiquitination of TRAF6 and receptor interacting protein -1 (RIP1). These adaptors recruit transforming growth factor (TGF) β –activating enzyme 1 (TAK1), NFκB essential modifier (NEMO) and IκB Kinases (IKK) into a multi protein complex that phosphorylates inhibitor of NFκB (IκB) resulting in its ubiquitination and degradation by proteasomes. The degradation of IκB reveals the nuclear localization signal of NFκB which then translocates to the nucleus. In the nucleus, activated IRFs and NFκB assemble at the IFNβ promoter together with ATF-2/c-jun and other co-factors to stimulate IFN transcription. IFNs are secreted and induce an antiviral state in neighboring cells by binding to the receptors IFNAR 1 &2 and activating the tyrosine kinases JAK1 and Tyk2 which in turn activate signal transducer and activator of transcription (STATs). Phosphorylated STAT1 and STAT2 heterodimerize and translocate to the nucleus, where they associate with IRF-9 to form the hetrotrimeric transcription factor ISGF3. Binding of ISGF3 to the IFN stimulated response element (ISRE) induces transcription of IFN stimulated genes (ISGs).Viral intervention of these pathway proteins are marked in the figure as numbers and listed below in the virus (protein)[ref] format :1. Influenza A virus (NS1) []; 2. Measles virus (P) []; 3. African swine fever virus (A238L) [], Rotavirus (NSP1) []; 4.Murid herpesvirus-4 (ORF73) [], Poxvirus (CP77) []; 5. classical swine fever virus [], Bovine viral diarrhea virus [], Rotavirus [,], HIV-1 ( Vpr, Vif) []; 6. Ebola virus (VP35) []; 7. Para influenza simian virus 5 [,]; 8.Respiratory syncytial virus (NS1) []; 9.Hepatitis C virus []; 10. Human cytomegalovirus (US2, US11) [], Kaposi’s Sarcoma associated herpesvirus [KSHV] (K3, K5) [,]; 11. Influenza virus (NS1A) [, –], vaccinia virus (E3) [], Coronavirus (PLP) []; 12. HIV-1 (Vpu) [, , –], KSHV (K5) [].

Text mining of the figure suggests these Homo sapiens genes: TLR3, TLR7, TLR9, TYK2, IFNAR1, IFNAR2, JAK1, MYD88, STAT1, STAT2, TRAF3, TRAF6, TANK, ISG15, TBK1, IRF9, BST2, IRF3, IRF7
Text mining of the figure suggests these Mus musculus genes: Tlr3, Tlr7, Tlr9, Tyk2, Ifnar1, Ifnar2, Jak1, Myd88, Stat1, Stat2, Traf3, Traf6, Tank, Isg15, Tbk1, Irf9, Bst2, Ifna, Irf3, Irf7
